Ctsc (MGI:MGI:109553)
GO-CAM causal activity model. Organism: Mus musculus.

Annotated activities:
- Ctsc has cysteine-type peptidase activity [PMID 28251676]
- Ctsc acts causally upstream of or within positive regulation of microglial cell activation [PMID 28251676]
- Ctsc acts causally upstream of or within positive regulation of apoptotic signaling pathway [PMID 20435891]
- Ctsc acts causally upstream of or within negative regulation of myelination [PMID 28251676]
- Ctsc has peptidase activator activity involved in apoptotic process; input Gzmb [PMID 20435891]
Other statements:
- Ctsc (located in cytoplasm) [PMID 28251676]